Pathway figure: Apoptotic mechanism of aspirin action
Paper: Does aspirin-induced oxidative stress cause asthma exacerbation?. Dorota Kacprzak, et al. Arch Med Sci. 2015 Jun 19;11(3):494-504. PMC4495142, F3
Candidate Homo sapiens genes, from OCR of the figure and alias matching: CASP14, RELB, CASP6, RELA, CASP4, CASP12, BCL2, CASP2, CASP7, CASP5, CASP1, CASP10, REL, CASP8, CASP9, BAX, NFKB2, CASP3, NFKB1

Caption: Apoptotic mechanism of aspirin action. According to the results, aspirin leads to inhibition of NFκB and next reduces Bcl2 protein expression. In turn, Bcl2 protein reduction causes TRAIL and TNF-α-induced apoptosis by activation of various caspases, conformational change and translocation of Bax and cytochrome c release. Another relative molecular mechanism of aspirin is abrogation of IL-6-IL6R-STAT3 signalling pathway that may also result in reduction of Bcl2 protein expression
